# C1x-C2a:O2x-*:C1z-C2y; C1z-C2y:O2x-*:C1x+C1z+C7x-C2a+C1z+C7x
KEGG reaction class RC03060 (atom-type changes at the reaction centre, the different atoms and the matched atoms)

[Substrate-product pairs]
  Pentalenolactone F / Pentalenolactone E

[Reactions]
  Pentalenolactone E + 2-Oxoglutarate + Oxygen <=> Pentalenolactone F + Succinate + CO2 (R10144)
